Signaling networks involved in regulation of apoptosis in collecting duct cells
Vasopressin inhibits apoptosis in renal collecting duct cells. R. Lance Miller, et al. Am J Physiol Renal Physiol. 2013 Jan 15;304(2):F177-F188. PMC3543627, F10

Signaling networks involved in regulation of apoptosis in collecting duct cells. Schematic shows regulation of caspase cleavage and apoptosis through the cAMP-PKA pathway downstream of the vasopressin V2 receptor as well as the PI3K-Akt signaling pathway. Sites of action for the various inhibitors used in the study are indicated by red lettering.
